itaconate:CoA ligase (ADP-forming)
KEGG reaction R02404

[Equation]
ATP + Itaconate + CoA <=> ADP + Orthophosphate + Itaconyl-CoA

[Compounds]
  ATP (C00002, C10H16N5O13P3)
  ADP (C00008, C10H15N5O10P2)
  Orthophosphate (C00009, H3PO4)
  CoA (C00010, C21H36N7O16P3S)
  Itaconate (C00490, C5H6O4)
  Itaconyl-CoA (C00531, C26H40N7O19P3S)

[Substrate-product pairs]
  ATP / ADP (RC00002)
  CoA / Itaconyl-CoA (RC00004)
  Itaconate / Itaconyl-CoA (RC00014)

[Pathways]
  C5-Branched dibasic acid metabolism (map00660)
  Metabolic pathways (map01100)

[Enzymes]
  succinate---CoA ligase (ADP-forming) (EC 6.2.1.5)

[Orthologs]
  succinyl-CoA synthetase alpha subunit (sucD, K01902): E. coli sucD
  succinyl-CoA synthetase beta subunit (sucC, K01903): E. coli sucC
